MNXR120089: reaction in the MetaNetX namespace

Reaction: NADH (MNXM10) + 2-hydroxyadonixanthin (MNXM147726) + H(+) (MNXM1) + O2 (MNXM735438) = 2,3,2',3'-tetrahydroxy-beta,beta-caroten-4-one (MNXM37596) + NAD(+) (MNXM8) + H2O (WATER)
Mass and charge balanced.
EC numbers: 1.14.13

The same reaction in each source database:
- MetaCyc RXN-16440: 2-hydroxyadonixanthin + NADH + H+ + dioxygen => 2,3,2',3'-tetrahydroxy-beta,beta-caroten-4-one + NAD+ + H2O
- ModelSEED rxn40656: NADH + O2 + H+ + 2-hydroxyadonixanthin = H2O + NAD + 2,2'-dihydroxyadonixanthin
